Proximal tubule transport
Homo sapiens pathway, WikiPathways WP4917
Classified as: kidney cell; Fanconi syndrome; transport pathway; epithelial cell of proximal tubule

This pathway provides an overview of all active transport that occurs in the proximal tubule of the nephron in the kidneys. The proximal tubule plays roles in regulating the pH of the filtrate, secreting organic waste, and reabsorption of NaCl, a large variety of solutes, and amino acids from the filtrate back into the circulation. The apical side indicates the proximal tubule which contains the filtrate after passing through Bowman's capsule, which later becomes the urine after passing through the complete nephron, from which solutes are reabsorbed (taken back into the body) and into which waste is secreted. Impaired ability of reabsorption by the proximal tubule can lead to Fanconi syndrome.

Interactions:
- hydrogencarbonate + H⁺ is converted to H2CO3
- H2CO3 is converted to H₂O + CO₂ (catalysed by CA4)
- H₂O <-> H₂O (dashed line)
- H₂O + CO₂ is converted to H⁺ + HCO₃⁻ (catalysed by CA2)
- CO₂ <-> CO₂ (dashed line)
- Anionic amino acids leads to Anionic amino acids
- HPO4 2- + H⁺ is converted to H2PO4-
- HPO4 2- leads to HPO4 2-
- H2PO4- leads to H2PO4 -
- Cationic amino acids leads to Cationic amino acids
- Amino acids is converted to Amino acids
- urate leads to urate
- Na⁺ leads to Na⁺
- Lactate leads to Lactate
- Cl⁻ leads to Cl⁻
- (Pro, Gly, Ala) leads to (Pro, Gly, Ala)
- Glucose leads to Glucose
- I- leads to I-
- Amino acids leads to Amino acids
- Cys leads to Cys
- Pro leads to Pro
- H⁺ leads to H⁺
- K⁺ leads to K⁺
- sulfate leads to sulfate
- α-ketoglutarate leads to α-ketoglutarate
- organic anion leads to organic anion
- organic cation leads to organic cation
- formate leads to formate
- OH- leads to OH-
- oxalate(2−) leads to oxalate(2−)
- HCO₃⁻ leads to hydrogencarbonate
- HCO₃⁻ leads to HCO₃⁻
- Amino acids <=> Amino acids

Also drawn, without a connecting line: SLC6A20:TMEM27 (CLTRN) complex; SLC6A18:TMEM27 (CLTRN) complex; ATP6V0D2:ATP6V0E1:ATP6V1D:ATP6V1H:ATP6V0A4:ATP6V1A:ATP6V0B:ATP6V1G1:ATP6V1F:ATP6V1B1:ATP6V1C1:ATP6V1E1:ATP6V0C complex; SLC6A19:TMEM27 (CLTRN) complex; ATP1B1:ATP1A1:FXYD2 complex; SLC7A8:SLC3A2 complex; SLC7A9:SLC3A1 complex; SLC7A7:SLC3A2 complex; SLC5A8; SLC26A6; SLC5A2; ABCG2; ABCC2; ABCC4; SLC47A2; ABCB1; AQP1; SLC5A1; SLC22A11; SLC9A3; SLC5A5; SLC47A1; SLC34A3; SLC20A2; SLC36A2; SLC1A1; SLC34A1; SLC4A2; SLC13A3; SLC2A2; SLC22A7; SLC22A8; SLC22A2; SLC16A10; SLC4A4; SLC22A6; SLC12A4; SLC2A1

Genes and proteins (57): SLC47A2, ABCG2, SLC7A8, SLC47A1, ATP6V0D2, ATP6V0E1, SLC22A2, SLC7A9, SLC5A2, ATP1B1, CA4, SLC34A1, ATP6V1D, SLC1A1, SLC5A8, SLC6A20, SLC4A4, ATP6V1H, SLC12A4, ATP6V0A4, ATP6V1A, SLC22A11, SLC3A2, CLTRN, ATP6V0B, SLC16A10, SLC2A1, ATP6V1G1, SLC34A3, ABCC4, ATP1A1, SLC9A3, ABCB1, SLC5A5, FXYD2, SLC7A7, SLC6A19, ATP6V1F, ATP6V1B1, SLC4A2, SLC36A2, ABCC2, ATP6V1C1, SLC6A18, SLC2A2, ATP6V1E1, SLC26A6, SLC20A2, ATP6V0C, SLC3A1, AQP1, CA2, SLC5A1, SLC22A7, SLC22A6, SLC22A8, SLC13A3

Metabolites: Cys (ChEBI 17376), organic anion (ChEBI 25696), organic cation (CHEBI:25697), Pro (ChEBI 26271), oxalate(2−) (ChEBI 30623), formate (ChEBI 15740), I- (ChEBI 16382), Lactate (ChEBI 24996), Na⁺ (ChEBI 29101), urate (ChEBI 46818), Gly (ChEBI 15428), Ala (ChEBI 16449), HPO4 2- (ChEBI 43474), OH- (ChEBI 16234), Cationic amino acids (CHEBI:58942), Amino acids (ChEBI 33709), sulfate (ChEBI 16189), hydrogencarbonate (ChEBI 17544), α-ketoglutarate (ChEBI 16810), K⁺ (ChEBI 29103), H⁺ (CHEBI:15378), Cl⁻ (ChEBI 17996), H2CO3 (ChEBI 28976), H₂O (ChEBI 15377), CO₂ (ChEBI 16526), HCO₃⁻ (ChEBI 17544), Glucose (ChEBI 17234), Anionic amino acids (CHEBI:64898), H2PO4- (ChEBI 39745), H2PO4 - (ChEBI 39745)

Diagram labels: Phosphate reabsorption; CFEX; V-type H+-ATPase; Apical side; NHE3; Organic anion secretion; Organic cation secretion; Amino acid transport; Basolateral side
Literature for components:
- CA4: PMID 17164835
- SLC5A8: PMID 15322102
- SLC4A4: PMID 21170887
- SLC12A4: PMID 9843703
- SLC5A5: PMID 24311738
- SLC4A2: PMID 21170887
- SLC26A6: PMID 16883319
- CA2: PMID 17164835
References:
- Gopal E et al. (2004) Expression of slc5a8 in kidney and its role in Na(+)-coupled transport of lactate. J Biol Chem. PMID 15322102
- Koeppen, B. M. et al. (2019) Renal physiology (6th ed., Ser. Mosby physiology series) Elsevier. ISBN 9780323595681
- Sarkar J et al. (2016) V-type ATPase proton pump expression during enamel formation. Matrix Biol. PMID 26586472
- Aronson PS (2006) Essential roles of CFEX-mediated Cl(-)-oxalate exchange in proximal tubule NaCl transport and prevention of urolithiasis. Kidney Int. PMID 16883319
- Liapis H et al. (1998) K-Cl cotransporter expression in the human kidney. Am J Physiol. PMID 9843703
- Wagner CA et al. (2004) Renal vacuolar H+-ATPase. Physiol Rev. PMID 15383652
- Portulano C et al. (2014) The Na+/I- symporter (NIS): mechanism and medical impact. Endocr Rev. PMID 24311738
- Curthoys NP et al. (2014) Proximal tubule function and response to acidosis. Clin J Am Soc Nephrol. PMID 23908456
- Clausen MV et al. (2017) The Structure and Function of the Na,K-ATPase Isoforms in Health and Disease. Front Physiol. PMID 28634454
- Skelton LA et al. (2010) Acid-base transport by the renal proximal tubule. J Nephrol. PMID 21170887
- Verrey F et al. (2009) Kidney amino acid transport. Pflugers Arch. PMID 19184091
- Purkerson JM et al. (2007) The role of carbonic anhydrases in renal physiology. Kidney Int. PMID 17164835